TDH1 (SGD:S000003588)
GO-CAM causal activity model. Organism: Saccharomyces cerevisiae S288C.

Annotated activities:
- TDH1 has glyceraldehyde-3-phosphate dehydrogenase (NAD+) (phosphorylating) activity [PMID 3905788]
- TDH1 has melatonin binding [PMID 31708896]
- TDH1 acts in glycolytic process [PMID 3905788]
- TDH1 acts in gluconeogenesis [PMID 3905788]
Other statements:
- TDH1 (located in cytosol) [PMID 11158358]
- TDH1 (located in cytosol) [PMID 26928762]
- TDH1 (located in fungal-type cell wall) [PMID 11158358]
- TDH1 (located in lipid droplet) [PMID 10515935]
- TDH1 (located in mitochondrion) [PMID 16962558]
- TDH1 (located in plasma membrane) [PMID 16622836]